MNXR101444: Malate dehydrogenase (NADP)

Reaction: (S)-malate + NADP(+) = H(+) + oxaloacetate + NADPH
Mass and charge balanced.
Compounds:
- (S)-malate (MNXM1107192; chebi:15589), C4H4O5, charge -2, SMILES O=C([O-])C[C@H](O)C(=O)[O-]
- NADP(+) (MNXM5; chebi:58349), C21H25N7O17P3, charge -3, SMILES NC(=O)C1=CC=C[N+]([C@@H]2O[C@H](COP(=O)([O-])OP(=O)([O-])OC[C@H]3O[C@@H](N4C=NC5=C4N=CN=C5N)[C@H](OP(=O)([O-])[O-])[C@@H]3O)[C@@H](O)[C@H]2O)=C1
- H(+) (MNXM1; mnx:PROTON), H, charge 1, SMILES [H+]
- oxaloacetate (MNXM46; chebi:16452), C4H2O5, charge -2, SMILES O=C([O-])CC(=O)C(=O)[O-]
- NADPH (MNXM738702; chebi:57783), C21H26N7O17P3, charge -4, SMILES NC(=O)C1=CN([C@@H]2O[C@H](COP(=O)([O-])OP(=O)([O-])OC[C@H]3O[C@@H](N4C=NC5=C4N=CN=C5N)[C@H](OP(=O)([O-])[O-])[C@@H]3O)[C@@H](O)[C@H]2O)C=CC1
EC numbers: 1.1.1.299 (malate dehydrogenase [NAD(P)(+)]); 1.1.1.37 ((S)-malate dehydrogenase (NAD(+), oxaloacetate-forming)); 1.1.1.82 (malate dehydrogenase (NADP(+)))

The same reaction in each source database:
- BiGG MDH_nadp_fi (Malate dehydrogenase (NADP)): H+ + Nicotinamide adenine dinucleotide phosphate - reduced + Oxaloacetate = L-Malate + Nicotinamide adenine dinucleotide phosphate
- BiGG MDH_nadp_hi (Malate dehydrogenase (NADP+)): L-Malate + Nicotinamide adenine dinucleotide phosphate = H+ + Nicotinamide adenine dinucleotide phosphate - reduced + Oxaloacetate
- BiGG MDHy: H+ + Nicotinamide adenine dinucleotide phosphate - reduced + Oxaloacetate = L-Malate + Nicotinamide adenine dinucleotide phosphate
- KEGG R00343 ((S)-malate:NADP+ oxidoreductase): (S)-Malate + NADP+ <=> Oxaloacetate + NADPH + H+
- MetaCyc MALATE-DEHYDROGENASE-NADP+-RXN: (S)-malate + NADP+ <=> H+ + NADPH + oxaloacetate
- Rhea 10824: (S)-malate + NADP(+) = oxaloacetate + NADPH + H(+)
- SABIO-RK 143: NADP+ + L-Malate = H+ + NADPH + Oxaloacetate
- ModelSEED rxn00249 ((S)-malate:NADP+ oxidoreductase; (S)-Malate:NADP+ oxidoreductase; NADP malate dehydrogenase; NADP-linked malate dehydrogenase; NADP-malate dehydrogenase; NADP-malic enzyme; R00343; malate NADP dehydrogenase; malate dehydrogenase (NADP); malate dehydrogenase (NADP+); malate dehydrogenase [NADP], putative; malic dehydrogenase (nicotinamide adenine dinucleotide phosphate)): NADP + L-Malate = NADPH + Oxaloacetate + H+
- ModelSEED rxn20158 (malic dehydrogenase (nicotinamide adenine dinucleotide phosphate); (S)-Malate:NADP+ oxidoreductase; (S)-malate:NADP+ oxidoreductase; MALATE-DEHYDROGENASE-NADP+-RXN.d; NADP malate dehydrogenase; NADP-linked malate dehydrogenase; NADP-malate dehydrogenase; NADP-malic enzyme; malate NADP dehydrogenase; malate dehydrogenase (NADP); malate dehydrogenase (NADP+); malate dehydrogenase [NADP], putative): NADP + L-Malate = NADPH + Oxaloacetate + H+
- ModelSEED rxn31213 (malate dehydrogenase [NADP], chloroplast, putative; (S)-Malate:NADP+ oxidoreductase; (S)-malate:NADP+ oxidoreductase; NADP malate dehydrogenase; NADP-linked malate dehydrogenase; NADP-malate dehydrogenase; NADP-malic enzyme; R_R00343_m; malate NADP dehydrogenase; malate dehydrogenase (NADP); malate dehydrogenase (NADP+); malate dehydrogenase [NADP], putative; malic dehydrogenase (nicotinamide adenine dinucleotide phosphate)): NADP + L-Malate = NADPH + Oxaloacetate + H+
